MNXR176131: RXN-11677.c

Reaction: (5Z,11Z,14Z)-eicosatrienoyl-CoA (MNXM13595) + Acceptor (MNXM8975) + 2 H2O (WATER) = (11Z,14Z)-eicosadienoyl-CoA (MNXM1371294) + a reduced two electron carrier (MNXM36) + O2 (MNXM735438)
Not balanced or not checked.

The same reaction in each source database:
- ModelSEED rxn22045 (RXN-11677.c): O2 + (11Z,14Z)-Icosadienoyl-CoA + Donor-H2 = 2 H2O + Acceptor + (5Z,11Z,14Z)-icosa-5,11,14-trienoyl-CoA
